L-Galactose 1-phosphate (cpd14655) in ModelSEED biochemistry

formula C6H11O9P, charge -2, mass 259.0; SMILES O=P([O-])([O-])O[C@H]1O[C@@H](CO)[C@@H](O)[C@@H](O)[C@@H]1O; InChIKey HXXFSFRBOHSIMQ-SXUWKVJYSA-L

Synonyms: 1-O-phosphonato-beta-L-galactopyranose; beta-L-Galactose 1-phosphate; beta-L-galactopyranose 1-phosphate

KEGG C15926; ChEBI 75522

Formed in:
- Phosphate + GDP-L-galactose <=> GDP + H+ + L-Galactose 1-phosphate (rxn07493, EC 2.7.7.-, 2.7.7.69)
- GDP-L-galactose => GMP + L-Galactose 1-phosphate (rxn31052)
- D-Mannose1-phosphate + GDP-L-galactose <=> GDP-mannose + L-Galactose 1-phosphate (rxn32839)
- Glucose-1-phosphate + GDP-L-galactose <=> GDP-glucose + L-Galactose 1-phosphate (rxn33631)
Consumed in:
- H2O + L-Galactose 1-phosphate => Phosphate + L-Galactose (rxn07489, EC 3.1.3.-, 3.1.3.93)